MAPK8IP1 (Homo sapiens): relations recorded in Comparative Toxicogenomics Database
Gene-to-gene relations here were derived automatically, often by joining two papers through a shared chemical. They need not mean that one gene acts on the other.

MAPK8IP1 has its expression controlled by PPARA [PMID 19710929]; PSME4 [PMID 32368861]; TGFB1 [PMID 30165855].
MAPK8IP1 has its state changed by ABCC1 [PMID 12018890, 18566239, 23052202]; AQP9 [PMID 15336539, 16968895, 18566239, 19100828, 23563754, 25953102]; CSF3 [PMID 18566239, 22940758]; SLC2A1 [PMID 17064664, 18566239].
MAPK8IP1 is affected by 17beta-estradiol [PMID 30165855]; Arsenic Trioxide [PMID 18566239]; Licochalcone B [PMID 33647349]; N(alpha)-methyl-L-tryptophan [PMID 31054353]; N-methyl-4-phenylpyridinium [PMID 25234470]; Resveratrol [PMID 23557933]; T-2 toxin [PMID 34581912]; aflatoxin B1 [PMID 30157460, 32234424]; aristolochic acid A [PMID 33212167]; benzo[a]pyrene [PMID 27901495, 32234424]; cannabidiol [PMID 27918106]; cisplatin [PMID 27392435]; doxorubicin [PMID 29803840]; pirinixic acid [PMID 19710929]; rotenone [PMID 32368861]; sunitinib [PMID 31533062]; valproic acid [PMID 28001369].
MAPK8IP1 is in a complex with AKT1.